Pathway figure: P38 Mitogen-Activated Protein Kinase in Asthma and COPD: Pathogenic Aspects and Potential Targeted Therapies
Paper: Role of p38 Mitogen-Activated Protein Kinase in Asthma and COPD: Pathogenic Aspects and Potential Targeted Therapies. Corrado Pelaia, et al. Drug Des Devel Ther. 2021;15:1275-1284. PMC8001041, F1

Caption: Activation of p38 MAPK signalling module. p38 MAPK is activated through a kinase cascade triggered by extracellular inflammatory stimuli. This sequential phosphorylation pathway includes MAPK kinase kinases (MAPKKK) TAK1, ASK1 and DLK, whose targets are MAPK kinases (MAPKK) MKK3 and MKK6, which phosphorylate and activate the α, β, γ, and δ isoforms of p38 MAPK. The latter in turn phosphorylates downstream kinases and transcription factors involved in cellular responses underlying airway inflammation and remodelling. This original figure was created by the authors using BioRender.com.
